A drug

Properties
* Formula: C28H23Cl2F2N9O2
* Exact mass: 625.1320
* Mol weight: 626.44

Efficacy
* Antithrombotic, Factor XIa inhibitor

Targets
* F11a

Pathways of the targets
* Complement and coagulation cascades (hsa04610)

The drug described above: Milvexian (USAN)
KEGG drug D11802

Classification
* Target-based classification of drugs > Peptidases and inhibitors > Serine peptidases > Chymotrypsin family > F11a

Comment
* Prevention and treatment of thromboembolic disorders

Cross-references
* CAS: 1802425-99-5
* PubChem: 405226668
* PDB-CCD: YXG[PDBj]
